Relations of Homo sapiens PABPC1L2B in Comparative Toxicogenomics Database, through Pathway Commons

PABPC1L2B is affected by aflatoxin B1 [PMID 27153756]; benzo[a]pyrene [PMID 22316170, 27901495]; bis(2-ethylhexyl) phthalate [PMID 31163220]; ethylparaben [PMID 37690743]; hydralazine [PMID 17183730]; valproic acid [PMID 17183730, 25979313, 29154799].